MNXR104663: 4-Coumarate:oxygen oxidoreductase

Reaction: 2 (E)-4-coumarate + O2 = 2 (E)-caffeate
Mass and charge balanced.
Compounds:
- (E)-4-coumarate (MNXM1370019; chebi:12876), C9H7O3, charge -1, SMILES O=C([O-])/C=C/C1=CC=C(O)C=C1
- O2 (MNXM735438; chebi:15379), O2, charge 0, SMILES O=O
- (E)-caffeate (MNXM1370997; chebi:57770), C9H7O4, charge -1, SMILES O=C([O-])/C=C/C1=CC(O)=C(O)C=C1

The same reaction in each source database:
- BiGG T4HCINNOX (4-Coumarate:oxygen oxidoreductase): 2 3,4-Dihydroxy-trans-cinnamate = O2 O2 + 2 Trans 4 Hydroxycinnamate C9H7O3
- VMH T4HCINNOX: O2 + 2 trans-4-coumarate => 2 trans-caffeate
